GP1BA: innate immunity interactions
Curated in InnateDB. Organism: Homo sapiens.

GP1BA physically interacts with SYK (physical interaction). gst pull down, platelet, blood, PMID 10477689
SELP physically interacts with GP1BA (physical interaction). pull down, PMID 10499919; solid phase assay, PMID 10499919